Organism: Homo sapiens
Source: HPMR, subsubclass

Members (20):
- ADCYAP1R1, ADGRA1, ADGRD1, ADGRD2, ADGRG3, ADGRG7, CALCRL, CRHR1, CRHR2, GCGR, GHRHR, GIPR, GLP1R, GLP2R, GPR143, PTH1R, PTH2R, SCTR, VIPR1, VIPR2

Category: 7TM Type B Polypeptide